Regulon: GAL4 regulon
Organism: Saccharomyces cerevisiae S288c
Source: YEASTRACT+
Targets: 1613 genes: 140 with DNA binding evidence, 1508 with expression evidence, 35 with both
Sign: positive means that the factor raises the gene's expression
Systematic name: YPL248C
Product: galactose-responsive transcription factor GAL4

Chip-on-chip (direct evidence; Harbison 2004, PMID 15343339). Strain S288c. Condition: YPD medium; mid-log phase. Genes bound (26):
YDR008C, GAL3, YDR544C, YRF1-1, YER189W, YRF1-2, YRF1-3, MSR1, VPS55, YLL065W, GAL2, SRL2, AFG2, GAL80, YMR086C-A, PDL32, YMR135W-A, YNL337W, YBL113C, YBL112C, YBL111C, YBL109W, GAL7, GAL10, GAL1,
MUM2

ChIP (direct evidence; Wade 2004, PMID 15616568). Strain S288c. Condition: YPD medium 39ºC (heat shock). Genes bound (1):
GAL7

Chip-on-chip (direct evidence; Workman 2006, PMID 16709784). Strain S288c. Genes bound (12):
ADH7, AAD3, CLB3, GAL3, YLL066C, GAL2, GAL80, KAP104, GAL7, GAL10, GAL1, FUR4

ChIP (direct evidence; Kundu 2007, PMID 17438002). Strain S288c. Condition: Galactose- Cells were grown in raffinose media until mid-log phase, and GAL1 was induced for 1 h by adding galactose. Genes bound (1):
GAL1

EMSA (direct evidence; Archer 2008, PMID 18326036). Strain S288c. Condition: in vitro. Genes bound (1):
GAL1

ChIP (direct evidence; El Kaderi 2009, PMID 19602510). Strain S288c. Genes bound (1):
GAL1

ChIP (direct evidence; Collins 2009, PMID 19812621). Strain S288c. Condition: Galactose + ?-estradiol/4hydroxytamoxifen. Genes bound (2):
GAL10, GAL1

ChIP (direct evidence; Lainé 2009, PMID 19933150). Strain S288c. Condition: growth in galactose. Genes bound (1):
GAL10

ChIP (direct evidence; Archer 2010, PMID 19939937). Strain S288c. Condition: Galactose. Genes bound (1):
GAL7

ChIP (direct evidence; Archer 2010, PMID 19939937). Strain S288c. Genes bound (1):
GAL10

RT-PCR - wt vs mutant promoter sequence (direct evidence; Archer 2010, PMID 19939937). Strain S288c. Condition: Galactose. Genes positively regulated (1):
GAL1

RT-PCR - wt vs mutant promoter sequence (direct evidence; Dutoit 2010, PMID 20702421). Strain S288c. Condition: Minimal Media + Galactose. Genes positively regulated (3):
GAL2, GAL10, GAL1

ChIP (direct evidence; Knutson 2011, PMID 21149579). Strain S288c. Condition: Galactose. Genes bound (1):
GAL1

ChIP (direct evidence; Malik 2012, PMID 22199252). Strain S288c. Condition: Galactose. Genes bound (1):
GAL1

ChIP (direct evidence; Malik 2012, PMID 22199252). Strain S288c. Condition: raffinose. Genes bound (1):
GAL1

ChIP (direct evidence; Abramczyk 2012, PMID 22210830). Strain S288c. Condition: Galactose. Genes bound (1):
GAL1

ChIP (direct evidence; Shukla 2012, PMID 22224423). Strain S288c. Condition: Galactose. Genes bound (1):
GAL1

ChIP (direct evidence; Lin 2012, PMID 22308403). Strain S288c. Condition: Galactose. Genes bound (2):
GAL7, GAL1

ChIP (direct evidence; Lin 2012, PMID 22308403). Strain S288c. Condition: raffinose. Genes bound (2):
GAL7, GAL1

ChIP (direct evidence; Dugan 2016, PMID 27611834). Strain S288c. Condition: Grown in 2% glucose to mid-log phase and then induced for 3h in 2% galactose. Genes bound (1):
GAL1

SMT Single molecule tracking (direct evidence; Donovan 2019, PMID 31101674). Strain BY4743. Condition: Yeast cultures were grown to early mid-log. Genes bound (1):
GAL10

3D Orbital Tracking Microscopy (direct evidence; Donovan 2019, PMID 31101674). Strain BY4743. Condition: Yeast cultures were grown to early mid-log. Genes bound (1):
GAL10

ChIP-exo (direct evidence; Rossi 2021, PMID 33692541). Strain BY4741. Condition: YPD medium, 25.C. Genes bound (13):
GAL3, ENA2, YGR067C, ART5, RSM7, YJR115W, GAL2, YLR152C, SUR7, GAL80, GAL7, GAL10, GAL1

EMSA (direct evidence; Vashee 1993, PMID 8227030). Strain S288c. Genes bound (1):
MEL1

Chip-on-chip (direct evidence; Lee 2002, PMID 12399584). Strain S288c. Condition: YPD medium; mid-log phase. Genes bound (78):
NTC20, RPS9B, EFM2, SUL1, HMLALPHA2, YCL065W, YIH1, HMRA1, PAU3, ADH7, RDS1, AAD3, CLB3, STF1, RAD57, YDR008C, GAL3, CDC37, PAU10, YDR543C, YDR544C, YRF1-1, YEL074W, YFL063W, YHL049C,
IRE1, MSR1, YIL177C, YIL175W, YIL174W, AIR1, YJL225C, VPS55, MGM101, COS5, YKL225W, YLL067C, YLL065W, EMP46, GAL2, DPH6, YLR162W, BLS1, PAU4, YRF1-4, YML133C, COS3, SUR7, GAL80, YRF1-6,
YNL338W, YNL337W, COS1, PAU6, YOL166C, YOR111W, YOR318C, HSH49, YRF1-7, PMA2, YFS1, ARR3, YPR202W, YPR203W, YBL113C, YBL112C, YBL111C, YBL109W, YBL029W, KAP104, GAL7, GAL10, GAL1, FUR4, SCO2,
MUM2, ORC2, YCL074W

Chip-on-chip (direct evidence; Harbison 2004, PMID 15343339). Strain S288c. Genes bound (54):
AME1, NGR1, HMLALPHA2, HMLALPHA1, YCL065W, MAK31, ADH7, AAD3, MSH5, BUD30, ATG9, PUS9, YDL034W, MAF1, SOK1, TRP1, YDR010C, SNQ2, AFR1, MTH1, GCN2, YDR491C, MZM1, SDD1, HAT2,
PCL10, GTF1, NOP7, YIP1, RBG2, YLR076C, FMP25, EMP46, RSC2, YML053C, SUR7, MLF3, MSK1, RIO1, GCY1, RUP1, SFL1, OPT2, AIM2, NUP60, ERP1, SWD1, RFA1, SEN34, MNN2,
CPP1, KAP104, FUR4, POA1

lacZ - wt vs TF overexpression (indirect evidence; D'Alessio 2000, PMID 10850990). Strain MB838-2B. Condition: Minimal media containing glucose and galactose. Genes positively regulated (1):
PUT2

 (Ren 2000, PMID 11125145). Strain S288c. Genes regulated, sign not stated (3):
MTH1, PCL10, FUR4

Northern blot - wt vs TF mutant (indirect evidence; Li 2001, PMID 11259595). Strain S288c. Condition: complete synthetic media with the addition of 2%  raffinose. Genes negatively regulated (1):
ACC1

Northern blot - wt vs TF mutant (indirect evidence; Angermayr 2003, PMID 12536147). Strain S288c. Condition: YPD medium; mid-log phase. Genes positively regulated (1):
GCY1

Microarray analysis - wt vs TF overexpression (indirect evidence; Bro 2005, PMID 16269670). Strain CEN.PK113-7D. Condition: Cells were grown under well-controlled conditions in aerobic batch cultures on a minimal medium with an initial galactose concentration of 15 g/liter. Cells were harvested at a residual galactose concentration of 7.5 +/- 2.0 g/liter in the middle of the exponential growth phase. Genes positively regulated (25):
PHO5, SOR2, HXT15, URC2, HXT13, URA3, HXT10, ARI1, CEG1, YGR022C, MGA1, HXT16, URA1, YKL031W, MLH2, GAL80, ECM5, LAP3, HXT17, RIB4, MDH2, ARG1, AMF1, GAL4, ZAP1

Microarray analysis - wt vs TF overexpression (indirect evidence; Bro 2005, PMID 16269670). Strain CEN.PK113-7D. Condition: Cells were grown under well-controlled conditions in aerobic batch cultures on a minimal medium with an initial galactose concentration of 15 g/liter. Cells were harvested at a residual galactose concentration of 7.5 +/- 2.0 g/liter in the middle of the exponential growth phase. Genes negatively regulated (7):
MAL31, MIG1, MAL12, RGI2, CTS1, CLN1, SCW10

Northern blot - wt vs TF mutant (indirect evidence; Choi 2008, PMID 18851946). Strain S288c. Condition: YPGal medium; mid-log phase. Genes positively regulated (1):
REE1

 (Prasad 2008, PMID 19014615). Strain S288c. Genes regulated, sign not stated (2):
GAL1, MEL1

lacZ - wt vs TF mutant (indirect evidence; Brown 2009, PMID 19249212). Strain S288c. Condition: growth in galactose. Genes negatively regulated (1):
HXT1

lacZ - wt vs TF mutant (indirect evidence; Archer 2010, PMID 19939937). Strain S288c. Condition: Galactose. Genes positively regulated (1):
MEL1

lacZ - wt vs TF mutant (indirect evidence; Li 2010, PMID 20135317). Strain Y187. Condition: DELTAdsg1 and DELTAdsg1 cells simultaneously expressing Gal80p and Gal4 T859I or L868P mutant were induced with 2% galactose for 1h. Genes positively regulated (1):
GAL1

lacZ - wt vs TF mutant (indirect evidence; Li 2010, PMID 20135317). Strain JN3. Condition: DELTAdsg1 cells expressing wt Gal4p vs various Gal4p derivatives  lacking different lengths of the middle region (DELTA683 DELTA600 DELTA500) were induced with 2% galactose for 1 h. Genes positively regulated (1):
GAL1

lacZ - wt vs TF mutant (indirect evidence; Li 2010, PMID 20135317). Strain Y187. Condition: wt cells co-transformed with pEGGal80 and plasmid expressing wt Gal4p vs Gal4p derivatives K25R together with pSH18-34. Cells were induced with 2% galactose. Genes positively regulated (1):
GAL1

lacZ - wt vs TF mutant (indirect evidence; Li 2010, PMID 20135317). Strain Y187. Condition: wt cells co-transformed with pEGGal80 and plasmid expressing wt Gal4p vs Gal4p derivatives lacking different lengths of the middle region DELTA683 DELTA600 DELTA500, K23R) together with pSH18-34. Cells were induced with 2% galactose. Genes negatively regulated (1):
GAL1

lacZ - wt vs TF mutant (indirect evidence; Li 2010, PMID 20135317). Strain JN1. Condition: wt cells overexpressing the GAL4 gene were grown in SC medium containing either 5% glycerol and 2% lactate or 2% galactose, at 30.C. Genes positively regulated (1):
GAL1

lacZ - wt vs TF mutant (indirect evidence; Li 2010, PMID 20135317). Strain JN1 and JN3. Condition: wt vs DELTAdsg1 cells overexpressing the GAL4 gene were grown in SC medium containing either 5% glycerol and 2% lactate or 2% galactose, at 30.C. Genes negatively regulated (1):
GAL1

lacZ - wt vs TF mutant (indirect evidence; Li 2010, PMID 20135317). Strain JN1 and JN3. Condition: wt vs DELTAdsg1DELTAdnm1 cells overexpressing the GAL4 gene were grown in SC medium containing either 5% glycerol and 2% lactate or 2% galactose, at 30.C. Genes negatively regulated (1):
GAL1

Microarray analysis - wt vs TF mutant (indirect evidence; Reimand 2010, PMID 20385592). Strain S288c. Condition: YPD medium; mid-log phase. Genes positively regulated (4):
YIR020W-A, YML057C-A, YML012C-A, YAL042C-A

Microarray analysis - wt vs TF mutant (indirect evidence; Reimand 2010, PMID 20385592). Strain S288c. Condition: YPD medium; mid-log phase. Genes negatively regulated (2):
YML094C-A, ABP140

RT-PCR - wt vs TF mutant (indirect evidence; Li 2010, PMID 20979343). Strain S288c. Condition: Galactose. Genes positively regulated (2):
GAL3, GAL80

RT-PCR - wt vs TF mutant (indirect evidence; Li 2010, PMID 20979343). Strain S288c. Condition: Maltose. Genes positively regulated (1):
MAL12

Northern blot - wt vs TF mutant (indirect evidence; Oh 1990, PMID 2138705). Strain S288c. Condition: presence of galactose. Genes positively regulated (1):
PGM2

GFP - wt vs TF mutant (indirect evidence; Phenix 2011, PMID 21589890). Strain S288c. Condition: Galactose. Genes positively regulated (1):
GAL10

lacZ - wt vs TF mutant (indirect evidence; Campbell 2011, PMID 21732556). Strain S288c. Condition: raffinose. Genes positively regulated (1):
GAL1

 (Magdolen 1990, PMID 2199324). Strain S288c. Genes regulated, sign not stated (1):
GCY1

GFP - wt vs TF overexpression (indirect evidence; Ryo 2012, PMID 22343189). Strain S288c. Condition: YPGal medium; mid-log phase. Genes positively regulated (1):
GAL1

GFP - wt vs TF mutant (indirect evidence; Low 2014, PMID 24722431). Strain S288c. Condition: ER stress. Genes positively regulated (2):
ERV29, ORM2

 (Giniger 1985, PMID 3886158). Strain S288c. Genes regulated, sign not stated (2):
GAL10, GAL1

 (Shimada 1985, PMID 3908221). Strain S288c. Genes regulated, sign not stated (1):
GAL80

RNA-seq analysis - TF Over-expression vs WT (indirect evidence; PMID 40016532). Strain FY4. Condition: F,10h: Cells were cultured in Delft minimal media supplemented with fructose at 30°C, 180 rpm and harvested 10h after mid-log phase. Genes negatively regulated (28):
TEF2, PGK1, INO2, ZRT1, ERG25, NSR1, BGL2, RPS20, MPC2, GPP1, MAE1, MTD1, YLR125W, YML119W, CTK3, GAL80, YNL194C, AQR1, SFM1, PDE2, CAR1, SMA1, SUT2, SNR82, CDC19,
MRPL8, NME1, SNR3

RNA-seq analysis - TF Over-expression vs WT (indirect evidence; PMID 40016532). Strain FY4. Condition: F,16h: Cells were cultured in Delft minimal media supplemented with fructose at 30°C, 180 rpm and harvested 16h after mid-log phase. Genes negatively regulated (26):
RRT12, NOP6, RPL41A, RPL41B, RPL29, CGR1, LSB1, YHR054C, RPF1, SMN1, YJL007C, TDH2, MAE1, UTP30, YPS3, YPT6, GAL80, DBP2, ARE2, STD1, FSH3, TRM44, YML100W-A, YNCJ0013C, YNCD0007C,
RDN25-1

RNA-seq analysis - TF Over-expression vs WT (indirect evidence; PMID 40016532). Strain FY4. Condition: F,0h: Cells were cultured in Delft minimal media supplemented with fructose at 30°C, 180 rpm and harvested at mid-log phase (OD ~0.3). Genes positively regulated (28):
YCR101C, MRK1, SLC1, GAL3, YDR010C, YPS7, PCM1, PET117, ECM34, NEL1, BRL1, FAR1, EMP46, GAL2, PCD1, ATG33, YML053C, SUR7, RIO1, PFY1, YPL068C, RGL1, GAL7, GAL10, GAL1,
FIG1, TAR1, RDN25-1

RNA-seq analysis - TF Over-expression vs WT (indirect evidence; PMID 40016532). Strain FY4. Condition: F,0h: Cells were cultured in Delft minimal media supplemented with fructose at 30°C, 180 rpm and harvested at mid-log phase (OD ~0.3). Genes negatively regulated (14):
RAD57, ALY1, YKR070W, GAL80, YNL190W, ATG29, PET20, HSP26, YGR038C-A, YGR038C-B, YLR256W-A, YOR142W-B, YAL037C-A, YCL020W

Northern blot - wt vs TF mutant (indirect evidence; Post-Beittenmiller 1984, PMID 6209559). Strain S288c. Condition: cells were grown on uracil- or leucine-deficient medium with galactose-glycerol-lactic acid as a carbon source. Genes positively regulated (1):
MEL1

 (Hashimoto 1983, PMID 6350827). Strain S288c. Genes regulated, sign not stated (3):
GAL7, GAL10, GAL1

lacZ - wt vs TF mutant (indirect evidence; West 1984, PMID 6392852). Strain S288c. Condition: Galactose. Genes positively regulated (2):
GAL10, GAL1

 (Vashee 1993, PMID 8227030). Strain S288c. Genes regulated, sign not stated (6):
GAL3, GAL2, GAL80, GCY1, GAL7, GAL1

Microarray analysis - WT vs TF Deletion (indirect evidence; Reimand 2010, PMID 20385592). Strain BY4741; S288C; R1158. Condition: Standard YPD conditions Dataset ewxtracted from The Longhorn Array Database (LAD). Transcription factor gene deletion. Genes positively regulated (664):
PAU8, SEO1, PHO3, VID24, TEF2, PTC4, TPS1, VMA2, ATG42, ADH5, TOS1, SSE2, EHT1, GDT1, PGI1, YBR197C, KTR3, FTH1, YBR220C, PDB1, PCS60, ALG7, ARO4, TSC10, SSH1,
APE3, YBR287W, VBA2, YCL065W, KTA1, FUS1, LEU2, NFS1, ILV6, PGK1, YCR013C, YCR023C, ELO2, MATALPHA1, RRT12, YCR049C, ARE1, YCR050C, THR4, YIH1, SOL2, PAT1, ABP1, RDS1, SSB1,
GGC1, VCX1, ARP2, TSC13, NOP1, RPL4B, PST1, IPT1, TPS2, SED1, ILT1, RLI1, GIS1, TMS1, TMN2, VBA4, SWF1, HOM2, SSY1, YDR187C, CCT6, NUP42, MSC2, HEM1, RTN1,
LYS4, MET32, EXG2, DPL1, GIC2, YDR338C, YDR341C, HXT6, HXT3, PAL1, YPS7, TRP4, EFT2, NPL3, SAM2, PRB1, PCM1, GLY1, GDA1, UTR4, ANP1, MMS21, YND1, GCD11, CHO1,
SAH1, HOM3, FCY2, FCY21, GET2, ILV1, AVT6, RSP5, YER152C, OXA1, PDA1, YFL067W, TUB2, FRS2, SAD1, YFR006W, YFR018C, CSS2, DUG1, RET2, ZRT1, GUS1, DOC1, ADE57, VRG4,
SIP2, YGL199C, SUA5, ARC1, VPS73, MF(ALPHA)2, GUP1, HNM1, YGL072C, SDS23, HEM2, YGL039W, SCW11, STT3, ERG4, CAX4, ORM1, TPC1, SHY1, MEP1, ASN2, YGR137W, CYS4, CHO2, RTS3,
YIP1, RNR4, TYS1, CRH1, ZPR1, SLI1, GPI1, YHB1, ENO1, COQ6, YGR259C, TNA1, HUA1, SCW4, YOR1, BGL2, ZUO1, MAL13, MAL11, EFM1, MUP3, GUT1, RIM101, AIM17, YHL017W,
DUR3, MRP4, LAG1, NEM1, DED81, THR1, ERC1, NCP1, SSZ1, YHR078W, YHR112C, DMA1, EPT1, YCK1, CHS7, DSE2, ENO2, GND1, GPI16, PTH1, ERG9, AIM46, YHR210C, FLO5, YHR214W,
YHR214W-A, IMD2, PAU14, YIL174W, CSS1, SUC2, RRD1, KGD1, SIM1, QDR1, PRM5, POR2, SDP1, ICE2, AVT7, RNR3, SYG1, PKP1, CST6, BCY1, YKE4, YIA6, SQT1, YIR016W, LYS1,
YIR042C, YIR043C, ELO1, MNN11, HSP150, CIS3, YAK1, LCB3, RPE1, YJL118W, GSH1, PHS1, YJL017W, SAG1, YJR015W, YJR020W, SSC1, TAH11, MIR1, ADO1, ABM1, TDA4, STE24, ATP2, YJR124C,
MNS1, HOM6, PMT4, YJR146W, HMS2, BAT2, DAN4, MCH2, SAC1, DPH2, STE3, YKL177W, LST4, ZRT3, TPO5, PIR1, PIR3, YKL162C-A, AVT3, RMA1, PGM1, PRR1, CWP1, MBR1, MDH1,
TEF4, VMA5, YKL070W, NUP120, PTM1, LAC1, AUR1, YKR012C, PRY2, ALY1, UTH1, NAP1, YSR3, SRP40, PTR2, FLO10, GEX2, FRA1, POM33, DPS1, PSR1, MMM1, AAT2, ADE16, YLR030W,
SMF3, PAU23, AFB1, YLR041W, PDC1, ERG3, SHM2, FRS1, PER33, MEF1, EMP70, GAA1, ALT1, CHA4, ICT1, HOG1, YPS3, CKI1, SLS1, ACF2, ACS2, YLR177W, SAM1, SKG3, MSS51,
TUB4, MSC3, THI7, CSC1, YEF3, CTS1, EXG1, YLR302C, MET17, ACO1, NKP2, YLR317W, NMA1, JIP3, MID2, YLR339C, RPP0, TAL1, ILV5, ADE13, ELO3, YLR374C, STP3, SEC61, YLR379W,
CSR1, CCW14, CST9, INA1, IMD3, CAR2, MRPL4, GAB1, COS3, ERO1, RSC9, ERG13, PGA3, PHO84, NDI1, ATR1, VAN1, TSL1, ALO1, TUB1, DAK1, NTE1, CMP2, IMD4, SUR7,
GAL80, AMD1, NDC1, USA1, YOX1, NSE5, OST6, YML018C, PPZ1, PLB2, ANY1, HXT2, SEC59, ERG5, MSN2, MCM1, BUB2, SEC14, NAM7, ISF1, ADH3, VBA1, AIP1, PGM2, HFD1,
ASC1, ASI1, ADE17, RIM11, SIP5, TIF34, LDO45, LDO16, ALD3, ALD2, EAR1, MMT1, RGM1, TOM40, PFK2, ERG12, GAS3, FMP42, BCH1, ZRC1, SCS7, DSK2, HSH155, LCB1, ATM1,
ADH2, SCW10, GAS1, ELP6, YMR315W, ERR3, YNL337W, COS1, EGT2, KRE1, VNX1, MCK1, BXI1, TOS6, RIM21, MID1, CAF40, SEC21, WSC2, PRM1, CAF120, MET2, LYP1, PDR17, YIF1,
NRD1, CRS1, CWC25, SLA2, ZWF1, LAP3, ALG9, SSB2, WHI3, YNL190W, TDA7, SKO1, INN1, DMA2, APP1, EOS1, NIS1, MLF3, SUN4, YNL058C, YNL057W, POR1, MSG5, SFB2, LAP2,
BCL1, YNL033W, CRZ1, ARK1, YNL019C, PHO91, SMM1, SEC12, ALG12, SOL1, ARC35, ZRG17, COQ2, YNR042W, MVD1, AGA1, LYS9, HOL1, YNR061C, PAU6, HXT11, HPF1, BSC6, PFK27, ALR1,
SMF1, MCH4, MDY2, WSC3, ITR2, WRS1, YPQ1, DUF1, ADH1, DSC2, CRT10, PRS5, YOL057W, SPE2, GAS5, MDM38, TAT2, TOS7, HRD1, PLB3, PHO80, ALG6, SLG1, AUS1, RTS1,
ROD1, AHC1, DFG16, RPL3, CYT1, MSA1, ALG8, NRT1, TGL5, LPX1, OST3, ECM3, SPR1, THI72, MCA1, YOR199W, DED1, HER1, MCP1, WTM2, WTM1, MKK1, ENV9, SRL1, YOR248W,
SEC63, GCD1, VPH1, YOR292C, BUD7, CPA1, MCH5, SLY41, COT1, FAA1, PMT3, LDB19, PRO2, FRT1, YOR325W, SCD5, MIP1, PYK2, MEK1, NDD1, AMF1, RDR1, FIT2, FRE5, FEX1,
ERR1, ERR2, FEX2, MDL2, FUM1, CLN2, YAH1, GAL4, YPL247C, RBD2, FLC1, THI6, RKM1, POS5, MF(ALPHA)1, MRN1, PPQ1, SVS1, YPL162C, PEP4, PXA1, KES1, UME1, TBF1, SSE1,
SSU1, GPI2, HTC1, RGL1, TIM50, DIG1, CAM1, PMA2, SVL3, PHO85, ERG10, MET12, HST2, NCR1, CIT3, CMR3, TIF6, YME1, YPR027C, VMA13, SMK1, UBA3, TKL1, CTR1, KRE6,
BDH1, PTA1, ERV46, CDC24, CLN3, CYC3, FUN19, PMT2, FUN26, TPD3, SYN8, CYS3, MDM10, SWD1, YAR062W, YAR064W, YAR068W, YAR075W, YBL083C, ALG3, HEK2, PET9, SCT1, GPI18, CDS1,
RPL4A, CSG2, TIP1, ECM33, TOK1, PRY1, LAS21, TDH1, YGR109W-A, YIL171W, LYS21, GIP2, YAL069W, YIL082W

Microarray analysis - WT vs TF Deletion (indirect evidence; Reimand 2010, PMID 20385592). Strain BY4741; S288C; R1158. Condition: Standard YPD conditions Dataset ewxtracted from The Longhorn Array Database (LAD). Transcription factor gene deletion. Genes negatively regulated (417):
YBR090C, TIM12, CMD1, YSY6, ARL1, SEC66, YBR190W, RPL21A, ERV15, GPX2, DUT1, SRB6, RIB5, MIC12, MRPL37, YBR277C, MRPL27, KRR1, FYV5, GRX1, CWH36, MRPL32, YCR018C-A, HTL1, RIM1,
TAH1, IMG2, AHC2, YCR090C, HMRA1, YCR097W-A, OST4, NHP2, RPL35A, RPL41A, RPL35B, RDI1, RPL41B, EXP1, RPP1A, RPL31A, UBC9, RPS29B, USO1, YDL050C, MRP10, PRP11, YDL011C, ATP16, YRB1,
YDR034C-A, EMC10, AIM7, RPS13, PAA1, SSS1, MRX14, RUB1, MTQ2, TAF10, CSN9, CAB5, HTB1, HTA1, PHM6, HNT2, TIM11, FCF1, YDR340W, CNL1, ESF1, MOR1, FRQ1, LSM6, YDR396W,
NCB2, RRP17, RPS17B, RPS18A, GUK1, MFA1, SDC1, RPL27B, CWC21, MZM1, RPL37B, SMT3, GRX2, QCR7, NOP16, PRE1, SBH2, CHZ1, MXR1, CAJ1, ISD11, RPS24A, LSM4, RPL23B, RPS26B,
YER138W-A, LSM5, RPL22B, STE2, BUD27, SMX2, LOC1, MIC19, RPL29, ANK1, EMC4, COX13, RPS26A, RPL28, YGL102C, MMS2, RPB9, AGA2, RPL24A, RPL30, LEU1, VMA7, THG1, RPS25A, ERV1,
POP6, RPL26B, ACB1, SPT4, YGR064W, RPL11B, YGR114C, YGR115C, RPS23A, YGR122C-A, RPL24B, TIM13, CIR1, TRX2, RSM27, MTM1, RTT102, PXR1, RPL14B, TIM10, RPL27A, RPS27B, MYO1, CUP1-1, CUP1-2,
NOP10, LRP1, LSM12, SPL2, RPL42B, RPC10, YHR145C, MRPL6, BAT1, AIM20, RPL40A, TPM2, RRT14, RPS24B, RPL34B, EMC5, FAF1, SNL1, BAR1, URM1, BET1, RPS22A, BUD19, GON7, ATG27,
QCR8, RPA34, RPB4, RPS21B, ALB1, PAM16, ISY1, CDC8, RPA12, TMH11, STE18, RPL43B, SOD1, TIM8, SOR1, URA1, STE6, YKT6, MRPL38, YKL169C, ELF1, RPS27A, SRP102, MRPL31, CMC1,
SRP21, OAC1, UTP11, YKL069W, YNK1, YKL066W, YKL063C, MDM35, CSE4, SFT1, RPL14A, MRP17, NTR2, RPS21A, UTP30, RPL40B, COX17, SDO1, SNF7, COX12, TRX1, STU2, FCF2, RPL22A, BUD28,
SND2, SPC3, FYV7, LCL2, SMD3, RPS31, APS1, RPL37A, YKE2, RSA3, TOP3, SSP120, VPS63, YPT6, TMA7, RPS28B, SMD2, RPS30A, SEC72, UBC12, RPL38, RPS25B, YLR334C, GAS2, RPL26A,
DIC1, YLR365W, RPS22B, RPS29A, COX8, RPL31B, URA4, RPN13, TSR2, YML108W, GIM5, YML084W, ATP18, BET5, SPC2, RCF1, RPS18B, RPS17A, MRPL39, AIM34, BUD22, UBC7, SUB1, YMR046W-A, TVP18,
ABF2, SDD2, MED11, CIN4, YMR158C-A, MRPS17, MRPL24, YMR193C-A, RPL36A, MRPL44, RPS10B, TRI1, RPL20A, YMR245W, COX7, TIF11, MRPL33, KRI1, MRPS18, RPS19B, ATX1, SUI1, MRX7, KAR1, RPS3,
RPL42A, YNL150W, PGA2, LSM7, YNL146W, YNL114C, NOP15, YNL089C, SWS2, TOM7, SNI445, GPI15, SIW14, HHF2, MPP6, YNR025C, HUB1, RSM19, CSS3, NOP8, RIB4, RPL25, MDH2, RPS19A, ZEO1,
YOL106W, REX4, ATP19, SDH5, MIM1, YOL013W-A, TSR3, HSP10, SFM1, TOM6, BUD21, VPS21, OST2, RPS30B, TOA1, YOR203W, RPB10, YOR225W, ISU2, RPL33B, TMA16, NAT5, CDC31, HNT3, RBL2,
CAF20, YOR277C, YOR282W, YOR283W, RDL1, RRP36, RPS10A, BIL1, RRG7, RPL20B, SNC2, SNX3, RPS12, ATP15, RPL36B, YAR1, CHP1, NIP7, RTC6, DAP1, NOP53, POC4, RPL33A, YPL142C, SPC29,
YPL080C, YPL071C, EGD1, MRPS16, RET3, YPR002C-A, DSS4, ATP20, RPL43A, YPR044C, YPR050C, MAK3, YPR053C, FCY1, LTP1, SNT309, ECM1, SPC72, YAL045C, POP5, SNC1, YBL107W-A, MIX23, RPL32, SCS22,
MRP21, RPL23A, IAI11, ERD2, YBL028C, RPL19B, LSM2, POP8, LDB7, HTA2, NTH2, RER2, HHF1, HHT1, RPL19A, LOG1, YLR434C

RNA-seq analysis - TF Over-expression vs WT (indirect evidence; PMID 40016532). Strain FY4. Condition: F+P,10h: Cells were cultured in Delft minimal media supplemented with fructose and palatinose at 30°C, 180 rpm and harvested 10h after mid-log phase. Genes positively regulated (87):
CMD1, TBS1, SUL1, PRR2, MRK1, MRX9, GPM2, OSH2, RCR2, GAL3, YDR010C, RAD55, RMD5, YRF1-1, YEL075C, PCM1, GLC3, PMI40, YAT2, SHC1, SAP4, RPL1B, PCL10, ALG13, FHN1,
MPC3, NEL1, CTF8, RGI2, FLO11, YJL225C, FAR1, SSY5, IRC9, BCK1, TPH3, YJR149W, HSL1, MET1, JLP1, EMP46, GAL2, ERG27, YLR152C, PUS5, MSS51, GSY2, TSL1, YML053C, SUR7,
AIM32, TSA1, TRM12, FAR3, PGM2, AIM36, FET4, BOR1, NSG2, IMP4, COQ2, GSH2, DDL1, CIN5, RTC5, PFY1, VPS17, YOR186W, DIP5, USV1, PRP46, YPL068C, RGL1, YPR089W, YPR195C,
FRT2, CCR4, PTH2, GAL7, GAL10, GAL1, FIG1, BIT61, YDR246W-A, YCL020W, YNCL0049C, YLR157W-D

RNA-seq analysis - TF Over-expression vs WT (indirect evidence; PMID 40016532). Strain FY4. Condition: F+P,10h: Cells were cultured in Delft minimal media supplemented with fructose and palatinose at 30°C, 180 rpm and harvested 10h after mid-log phase. Genes negatively regulated (111):
DUR12, KRR1, SPB1, RRT12, PWP2, CSM1, NOP6, RPL41A, SAS10, RPC53, NOP14, KNH1, DBP10, RLI1, RTN1, SKP1, YDR341C, ESF1, UTP5, RPB7, KRE2, PUF6, SLF1, YEL077C, CAN1,
MCM3, ROK1, SPO74, DBP3, RAD6, OLE1, CGR1, PMA1, NOP7, MEP1, PPT1, ENP2, NSR1, TIF4631, SDA1, PXR1, IMA1, MAL12, RRP3, IPI1, YHR210C, SLN1, SHQ1, FAF1, YIA6,
IMA5, HXT8, UTP10, SAP185, RPS27A, LTV1, RRP14, LHS1, MAE1, DBP7, DRE2, CMS1, RLP24, FYV7, REA1, YPS3, CBF5, SSP120, UTP14, GAL80, MIX17, ERB1, ECM16, TRI1, RNT1,
TMA23, RPC19, NOP15, AQR1, NOP2, EFM6, CKA2, NOC2, FSF1, RRS1, RPA43, BMS1, NIP7, PET20, NOG1, NOP4, VTC3, RRP12, ARP7, RRP15, SNR82, CDC19, MAK16, HSP26, SCP160,
SNR18, 15S_RRNa, SNR40, SNR49, SNR55, SUF6, YNCJ0018W, YNCK0016W, YNCD0014C, YNCO0008W, RPM1

RNA-seq analysis - TF Over-expression vs WT (indirect evidence; PMID 40016532). Strain FY4. Condition: F+P,0h: Cells were cultured in Delft minimal media supplemented with fructose and palatinose at 30°C, 180 rpm and harvested at mid-log phase (OD ~0.3). Genes negatively regulated (122):
MAL32, CTO1, NHP2, RPL41A, RPL41B, TPI1, ASP1, HXT7, HXT6, SIZ1, VTC1, SBH1, YFL051C, GNA1, KXD1, OLE1, HOP2, NSR1, IMA1, MAL12, YHL037C, YLF2, HXT4, HXT1, ECM14,
THP2, CRG1, YHR210C, AYR1, FYV10, HXT9, RPS14B, ERG20, DAS1, TDH2, ILV3, LSM8, RPS27A, DBR1, CWP2, FBA1, MAE1, GCN3, DAL80, AIM29, FRE8, LAM6, RFX1, EST2, ORM2,
GAL80, PRM6, PLB2, RPL20A, MPF1, AAH1, DBP2, RPS7B, RPL25, ATP19, YOL029C, RPS30B, DIM1, OYE3, COX11, RPL43A, SMK1, MRP2, SNR80, SNR81, OLI1, MRPL16, HTB2, COQ21, SNR17A,
SUF10, CDC65, EMT3, TRN1, EMT1, YAL037C-A, SNR128, SNR37, SNR39B, SNR40, SNR48, SNR58, SNR60, SNR66, SNR67, SNR70, SNR72, SNR76, SNR77, SNR8, SUF8, SUP17, SUP56, YNCK0008W, YNCL0035C,
YNCM0018C, YNCM0035C, YNCP0022W, YNCL0004C, YNCB0002W, YNCI0007C, YNCM0027W, YNCN0007W, YNCG0028W, YNCD0016C, YNCL0009C, YNCJ0008W, YNCK0006C, SUP16, YNCH0003C, YNCN0010C, YNCE0026W, YNCJ0019C, RPR1, RUF20, RDN5-1, CMI8

RNA-seq analysis - TF Over-expression vs WT (indirect evidence; PMID 40016532). Strain FY4. Condition: F,16h: Cells were cultured in Delft minimal media supplemented with fructose at 30°C, 180 rpm and harvested 16h after mid-log phase. Genes positively regulated (33):
YCR006C, BSC1, GAL3, YDR010C, ARX1, SKP1, YRF1-1, PCM1, RSM23, NEL1, CDC6, FAR1, EMP46, GAL2, YLR162W, GSY2, YML053C, SUR7, BOR1, IMP4, REX4, RTC5, RIO1, YPL068C, HTC1,
RGL1, GAL7, GAL10, GAL1, APQ13, BIT61, YGR038C-A, YGR038C-B

RNA-seq analysis - TF Over-expression vs WT (indirect evidence; PMID 40016532). Strain FY4. Condition: F+P,0h: Cells were cultured in Delft minimal media supplemented with fructose and palatinose at 30°C, 180 rpm and harvested at mid-log phase (OD ~0.3). Genes positively regulated (62):
YCR043C, SRF1, MRK1, OSH2, GAL3, YDR010C, GIS1, TMN2, CHL4, YRF1-1, PCM1, ALR2, FAB1, PCL10, SNT2, YGL081W, PIL1, YGR130C, ERC1, NEL1, SPL2, TDA11, YIL102C, FAR1, HYM1,
MHT1, SIC1, EMP46, GAL2, NHA1, YLR152C, SKG3, CRR1, ECM22, COX14, NTE1, YML053C, SUR7, EIS1, PGM2, FET4, YOL163W, SIN3, CIN5, TCB1, RIO1, PFY1, MKK1, FRE5, DIP5,
HSP82, CET1, HOS3, YPL068C, RGL1, ATG13, CLN3, GAL7, GAL10, GAL1, YLR256W-A, RUF23

RNA-seq analysis - TF Over-expression vs WT (indirect evidence; PMID 40016532). Strain FY4. Condition: F,10h: Cells were cultured in Delft minimal media supplemented with fructose at 30°C, 180 rpm and harvested 10h after mid-log phase. Genes positively regulated (46):
YCR101C, OSH2, GAL3, YDR010C, YDR514C, YRF1-1, PCM1, PMI40, GNA1, HXT10, NEL1, YIL163C, YIL108W, MOB1, YIR016W, YJL225C, FMP33, FAR1, COS9, MET14, EMA19, EMP46, GAL2, RFX1, GSY2,
YML053C, SUR7, EIS1, PGM2, YIM1, ADH6, BOR1, GOR1, IMP4, OST3, RTC5, PFY1, USV1, YPL068C, RGL1, GEM1, GAL7, GAL10, GAL1, AAC3, YKL183C-A

RNA-seq analysis - TF Over-expression vs WT (indirect evidence; PMID 40016532). Strain FY4. Condition: F+P,16h: Cells were cultured in Delft minimal media supplemented with fructose and palatinose at 30°C, 180 rpm and harvested 16h after mid-log phase. Genes positively regulated (38):
YCR101C, MRK1, GAL3, YDR010C, SIR4, ARO10, PCM1, GLC3, PCL10, SNT2, SWC4, NEL1, SPL2, FAR1, BBC1, EMP46, GAL2, YLR152C, GSY2, SPO77, YML053C, SUR7, FET4, IMP4, MLF3,
CIN5, DBP5, PFY1, DIP5, USV1, KIP2, PEP4, YPL068C, RGL1, CLN3, GAL7, GAL10, GAL1

RNA-seq analysis - TF Over-expression vs WT (indirect evidence; PMID 40016532). Strain FY4. Condition: F+P,16h: Cells were cultured in Delft minimal media supplemented with fructose and palatinose at 30°C, 180 rpm and harvested 16h after mid-log phase. Genes negatively regulated (45):
ATC1, IZH1, MIG2, MMS2, HNM1, OLE1, COX18, IMA1, MAL11, MAL12, HXT4, CRG1, YHR210C, DCG1, IMA5, HXT8, TDH2, OAC1, DRE2, MTD1, GAT3, MNL2, GTR1, GAL80, RSN1,
ARP7, LOA1, SNR81, BDH1, PRS4, UBP14, YGR038C-A, YGR038C-B, RDN5-6, TRN1, SUF1, SNR61, SUF7, YNCF0011C, YNCH0006C, YNCM0018C, YNCJ0012W, YNCG0029C, YNCK0006C, YNCG0037W
